CTRB2: pathway-derived functional interactions
Reactome functional interaction network. Organism: Homo sapiens.

- CTRB2 acts on [catalysis] MMP10, TCN1.